LYL1: pathway-derived functional interactions
Reactome functional interaction network. Organism: Homo sapiens.

- LYL1 is acted on by [expression control, same complex, shared input] EP300.
- LYL1 is acted on by [expression control] BATF, CCNT2, CTCF, CTCFL, E2F6, FLI1, FOSL1, GATA1, GATA2, IRF1, MAX, RAD21, TAL1, ZBTB7A.
- LYL1 is functionally linked, without direction, to [same complex, shared input] CREB1.